L-ascorbate 6-phosphate + H2O = 3-dehydro-L-gulonate 6-phosphate
Rhea reaction RHEA:28803

Left side:
- L-ascorbate 6-phosphate [L-ascorbate 6-phosphate(3−)]: CHEBI:61698; formula C6H6O9P, charge -3; SMILES O=C1O[C@H]([C@@H](O)COP(=O)([O-])[O-])C([O-])=C1O
- H2O [water]: CHEBI:15377; formula H2O, charge 0; SMILES O
Right side:
- 3-dehydro-L-gulonate 6-phosphate: CHEBI:58774; formula C6H8O10P, charge -3; SMILES O=C([O-])[C@@H](O)C(=O)[C@H](O)[C@@H](O)COP(=O)([O-])[O-]
Reaction SMILES (left to right): [H][C@]1([C@@H](O)COP(=O)([O-])[O-])OC(=O)C(O)=C1[O-].[H]O[H]>>O=C([O-])[C@@H](O)C(=O)[C@H](O)[C@@H](O)COP(=O)([O-])[O-]
Status: approved, chemically balanced.
Gene Ontology function: GO:0035460 L-ascorbate 6-phosphate lactonase activity
Cross-references: EcoCyc RXN0-5214; MetaCyc RXN0-5214; KEGG R07677
Comment: Reaction catalysed by L-ascorbate 6-phosphate lactonase (E. coli UlaG)

Enzymes curated in Swiss-Prot (38 proteins, 38 organisms):
- Escherichia coli (strain 55989 / EAEC): ulaG, Probable L-ascorbate-6-phosphate lactonase UlaG (B7LC52; by sequence model)
- Escherichia coli (strain ATCC 8739 / DSM 1576 / NBRC 3972 / NCIMB 8545 / WDCM 00012 / Crooks): ulaG, Probable L-ascorbate-6-phosphate lactonase UlaG (B1IT14; by sequence model)
- Escherichia coli (strain K12 / DH10B): ulaG, Probable L-ascorbate-6-phosphate lactonase UlaG (B1XDU3; by sequence model)
- Escherichia coli (strain K12 / MC4100 / BW2952): ulaG, Probable L-ascorbate-6-phosphate lactonase UlaG (C4ZR69; by sequence model)
- Escherichia coli (strain K12): ulaG, Probable L-ascorbate-6-phosphate lactonase UlaG (P39300)
- Escherichia coli (strain SE11): ulaG, Probable L-ascorbate-6-phosphate lactonase UlaG (B6I297; by sequence model)
- Escherichia coli (strain SMS-3-5 / SECEC): ulaG, Probable L-ascorbate-6-phosphate lactonase UlaG (B1LQL2; by sequence model)
- Escherichia coli O127:H6 (strain E2348/69 / EPEC): ulaG, Probable L-ascorbate-6-phosphate lactonase UlaG (B7UQK1; by sequence model)
- Escherichia coli O139:H28 (strain E24377A / ETEC): ulaG, Probable L-ascorbate-6-phosphate lactonase UlaG (A7ZV63; by sequence model)
- Escherichia coli O157:H7: ulaG, Probable L-ascorbate-6-phosphate lactonase UlaG (Q8XDJ6; by sequence model)
- Escherichia coli O157:H7 (strain EC4115 / EHEC): ulaG, Probable L-ascorbate-6-phosphate lactonase UlaG (B5Z2J8; by sequence model)
- Escherichia coli O17:K52:H18 (strain UMN026 / ExPEC): ulaG, Probable L-ascorbate-6-phosphate lactonase UlaG (B7NGC6; by sequence model)
- Escherichia coli O45:K1 (strain S88 / ExPEC): ulaG, Probable L-ascorbate-6-phosphate lactonase UlaG (B7MLJ7; by sequence model)
- Escherichia coli O6:H1 (strain CFT073 / ATCC 700928 / UPEC): ulaG, Probable L-ascorbate-6-phosphate lactonase UlaG (Q8FAJ4; by sequence model)
- Escherichia coli O6:K15:H31 (strain 536 / UPEC): ulaG, Probable L-ascorbate-6-phosphate lactonase UlaG (Q0T9K1; by sequence model)
- Escherichia coli O7:K1 (strain IAI39 / ExPEC): ulaG, Probable L-ascorbate-6-phosphate lactonase UlaG (B7NTP8; by sequence model)
- Escherichia coli O8 (strain IAI1): ulaG, Probable L-ascorbate-6-phosphate lactonase UlaG (B7M8V2; by sequence model)
- Escherichia coli O81 (strain ED1a): ulaG, Probable L-ascorbate-6-phosphate lactonase UlaG (B7MSL1; by sequence model)
- Escherichia coli O9:H4 (strain HS): ulaG, Probable L-ascorbate-6-phosphate lactonase UlaG (A8A7T8; by sequence model)
- Escherichia fergusonii (strain ATCC 35469 / DSM 13698 / CCUG 18766 / IAM 14443 / JCM 21226 / LMG 7866 / NBRC 102419 / NCTC 12128 / CDC 0568-73): ulaG, Probable L-ascorbate-6-phosphate lactonase UlaG (B7LLX4; by sequence model)
- Salmonella agona (strain SL483): ulaG, Probable L-ascorbate-6-phosphate lactonase UlaG (B5F3A8; by sequence model)
- Salmonella choleraesuis (strain SC-B67): ulaG, Probable L-ascorbate-6-phosphate lactonase UlaG (Q57GK0; by sequence model)
- Salmonella dublin (strain CT_02021853): ulaG, Probable L-ascorbate-6-phosphate lactonase UlaG (B5FS94; by sequence model)
- Salmonella enteritidis PT4 (strain P125109): ulaG, Probable L-ascorbate-6-phosphate lactonase UlaG (B5R0Q9; by sequence model)
- Salmonella gallinarum (strain 287/91 / NCTC 13346): ulaG, Probable L-ascorbate-6-phosphate lactonase UlaG (B5R9D9; by sequence model)
- Salmonella heidelberg (strain SL476): ulaG, Probable L-ascorbate-6-phosphate lactonase UlaG (B4TFC6; by sequence model)
- Salmonella newport (strain SL254): ulaG, Probable L-ascorbate-6-phosphate lactonase UlaG (B4T3E3; by sequence model)
- Salmonella paratyphi A (strain AKU_12601): ulaG, Probable L-ascorbate-6-phosphate lactonase UlaG (B5BKK0; by sequence model)
- Salmonella paratyphi A (strain ATCC 9150 / SARB42): ulaG, Probable L-ascorbate-6-phosphate lactonase UlaG (Q5PJ49; by sequence model)
- Salmonella paratyphi B (strain ATCC BAA-1250 / SPB7): ulaG, Probable L-ascorbate-6-phosphate lactonase UlaG (A9N508; by sequence model)
- Salmonella schwarzengrund (strain CVM19633): ulaG, Probable L-ascorbate-6-phosphate lactonase UlaG (B4TSH2; by sequence model)
- Salmonella typhi: ulaG, Probable L-ascorbate-6-phosphate lactonase UlaG (Q8XG87; by sequence model)
- Salmonella typhimurium (strain LT2 / SGSC1412 / ATCC 700720): ulaG, Probable L-ascorbate-6-phosphate lactonase UlaG (Q7CP92; by sequence model)
- Shigella boydii serotype 18 (strain CDC 3083-94 / BS512): ulaG, Probable L-ascorbate-6-phosphate lactonase UlaG (B2TY65; by sequence model)
- Shigella boydii serotype 4 (strain Sb227): ulaG, Probable L-ascorbate-6-phosphate lactonase UlaG (Q31TC3; by sequence model)
- Shigella dysenteriae serotype 1 (strain Sd197): ulaG, Probable L-ascorbate-6-phosphate lactonase UlaG (Q328K5; by sequence model)
- Shigella flexneri: ulaG, Probable L-ascorbate-6-phosphate lactonase UlaG (Q83IJ0; by sequence model)
- Shigella sonnei (strain Ss046): ulaG, Probable L-ascorbate-6-phosphate lactonase UlaG (Q3YUF5; by sequence model)

Literature: PMID:20359483
